Relations of Homo sapiens ESD in Comparative Toxicogenomics Database, through Pathway Commons
Pathway Commons computed the links between genes from records about chemicals. Many just mean that two genes share a chemical or a treatment in the cited papers.

ESD has its expression controlled by FGF2 [PMID 37664457].
ESD has its state changed by AQP7 [PMID 11972053, 32406909]; AQP9 [PMID 11972053, 19341753, 32406909]; AS3MT [PMID 28537708, 32406909]; CTSL [PMID 23968587, 32406909]; GSTO1 [PMID 16930657, 32406909]; OGA; PNP [PMID 12928150, 19248796, 32406909]; SLCO1B1 [PMID 16479312, 32406909].
ESD is affected by (-)-demecolcine [PMID 23649840]; (-)-epigallocatechin 3-gallate [PMID 22079256]; 1-chloro-2,4-dinitrobenzene; 2,4-dibromophenyl 2,4,6-tribromophenyl ether [PMID 31675489]; Arsenic Trioxide [PMID 20458559]; Lactic Acid [PMID 30851411]; Vincristine [PMID 23649840]; aflatoxin B1 [PMID 27153756]; all-trans-retinoic acid [PMID 33167477]; aristolochic acid A [PMID 33212167]; arsenite(3-) [PMID 32406909]; atrazine [PMID 22378314]; benzo[a]pyrene [PMID 27901495]; bisphenol A [PMID 31675489, 34186270, 37567409]; bisphenol F [PMID 34186270]; cadmium atom [PMID 33040242, 35301059]; cadmium dichloride [PMID 24527689]; caffeine [PMID 35688186]; dicrotophos [PMID 28302478]; diethylstilbestrol [PMID 36621641]; doxorubicin [PMID 29803840]; enzyme inhibitor [PMID 23301498]; formaldehyde [PMID 23649840]; ivermectin [PMID 32959892]; lead(0) [PMID 28903495].
ESD is affected by methyl methanesulfonate [PMID 23649840]; methylmercury chloride [PMID 23458150, 28001369]; methylparaben [PMID 31745603]; microcystin RR [PMID 19111056]; ozone [PMID 35430440]; paracetamol [PMID 29067470, 33387578]; perfluorooctanoic acid [PMID 22609092]; potassium chromate [PMID 22079256]; sulindac sulfide [PMID 12734198]; sunitinib [PMID 31533062]; temozolomide [PMID 31758290]; valproic acid [PMID 19101580, 23179753, 25979313]; zinc sulfate [PMID 12756304].
ESD is in a complex with G3BP1.